Polypeptide chain elongation in Geobacter sulfurreducens (strain ATCC 51573 / DSM 12127 / PCA)

Class: Protein biosynthesis

Member: Elongation factor P 1, gene efp1 (GSU0465), UniProt Q74FY7
  Location: Cytoplasm
  Function: Involved in peptide bond synthesis. Stimulates efficient translation and peptide-bond synthesis on native or reconstituted 70S ribosomes in vitro. Probably functions indirectly by altering the affinity of the ribosome for aminoacyl-tRNA, thus increasing their reactivity as acceptors for peptidyl transferase.
  Evidence for the pathway: by sequence model
Member: Elongation factor P 2, gene efp2 (GSU1752), UniProt Q74CC2
  Location: Cytoplasm
  Function: Involved in peptide bond synthesis. Stimulates efficient translation and peptide-bond synthesis on native or reconstituted 70S ribosomes in vitro. Probably functions indirectly by altering the affinity of the ribosome for aminoacyl-tRNA, thus increasing their reactivity as acceptors for peptidyl transferase.
  Evidence for the pathway: by sequence model
